A KEGG ortholog group

Pathways:
* Endocrine resistance (map01522)
* Notch signaling pathway (map04330)
* Apelin signaling pathway (map04371)
* Th1 and Th2 cell differentiation (map04658)
* TNF signaling pathway (map04668)
* Human papillomavirus infection (map05165)
* Pathways in cancer (map05200)
* Chemical carcinogenesis - receptor activation (map05207)
* Breast cancer (map05224)

Diseases:
* Charcot-Marie-Tooth disease (H00264)
* Tetralogy of Fallot (H00549)
* Alagille syndrome (H00551)

Functional classification:
* KEGG Orthology (KO) > Brite Hierarchies > Protein families: signaling and cellular processes > CD molecules
* CD molecules > Proteins

The ortholog described above: jagged-1
KEGG ortholog K06052
Symbol: JAG1, CD339

Genes in model organisms:
* Homo sapiens (human): JAG1, JAG2
* Mus musculus (house mouse): Jag1
* Drosophila melanogaster (fruit fly): Ser
* Rattus norvegicus (rat): Jag1
* Danio rerio (zebrafish): jag1a, jag1b

References:
* Li L et al. The human homolog of rat Jagged1 expressed by marrow stroma inhibits differentiation of 32D cells through interaction with Notch1. Immunity 8:43-55 (1998) PMID:9462510
